BTN3A1 (Homo sapiens): relations recorded in Comparative Toxicogenomics Database
This database curates links between chemicals and genes. Its gene-to-gene pairs are inferred by rule, often only because both genes are linked to the same chemical, so the cited papers may not show a direct effect.

BTN3A1 has its expression controlled by INS [PMID 28628672]; NOG [PMID 27188386].
BTN3A1 is affected by (+)-catechin [PMID 24763279]; (-)-epigallocatechin 3-gallate [PMID 22079256]; 3-isobutyl-1-methyl-7H-xanthine [PMID 28628672]; 4,4'-sulfonyldiphenol [PMID 28628672]; CGP 52608 [PMID 28238834]; Licochalcone B [PMID 33647349]; all-trans-retinoic acid [PMID 23830798, 33167477]; aristolochic acid A [PMID 33212167]; benzo[a]pyrene [PMID 22316170, 27901495]; bis(2-ethylhexyl) phthalate [PMID 31163220]; cisplatin [PMID 27392435]; cyclosporin A [PMID 20106945, 27989131]; dexamethasone [PMID 28628672]; diuron [PMID 35967413]; dorsomorphin [PMID 27188386]; doxorubicin [PMID 29803840]; indometacin [PMID 28628672]; lead(0) [PMID 28903495]; nickel sulfate [PMID 22714537]; niclosamide [PMID 36318118]; p-chloromercuribenzoic acid [PMID 26272509, 27188386]; perfluorohexanesulfonic acid [PMID 25812627]; perfluorononanoic acid [PMID 25812627]; perfluorooctane-1-sulfonic acid [PMID 25812627]; perfluorooctanoic acid [PMID 25812627].
BTN3A1 is affected by phenylmercury acetate [PMID 26272509, 27188386]; potassium chromate [PMID 22079256]; silicon dioxide [PMID 25351596, 25895662]; sodium arsenite [PMID 21281968, 34032870]; tert-butyl hydroperoxide [PMID 15336504]; valproic acid [PMID 23179753, 29154799, 37505509].
BTN3A1 is in a complex with RORA.